a 1,2-diacyl-sn-glycero-3-phospho-(1D-myo-inositol-4,5-bisphosphate)(out) + cholesterol(in) = a 1,2-diacyl-sn-glycero-3-phospho-(1D-myo-inositol-4,5-bisphosphate)(in) + cholesterol(out)
Rhea reaction RHEA:84879

Left side:
- a 1,2-diacyl-sn-glycero-3-phospho-(1D-myo-inositol-4,5-bisphosphate) [1-phosphatidyl-1D-myo-inositol 4,5-bisphosphate(5−)] (outside): CHEBI:58456; formula C11H14O19P3R2, charge -5; SMILES *C(=O)OC[C@H](COP(=O)([O-])O[C@@H]1[C@H](O)[C@H](O)[C@@H](OP(=O)([O-])[O-])[C@H](OP(=O)([O-])[O-])[C@H]1O)OC(*)=O
- cholesterol (inside): CHEBI:16113; formula C27H46O, charge 0; SMILES CC(C)CCC[C@@H](C)[C@H]1CC[C@H]2[C@@H]3CC=C4C[C@@H](O)CC[C@]4(C)[C@H]3CC[C@]12C
Right side:
- a 1,2-diacyl-sn-glycero-3-phospho-(1D-myo-inositol-4,5-bisphosphate) [1-phosphatidyl-1D-myo-inositol 4,5-bisphosphate(5−)] (inside): CHEBI:58456; formula C11H14O19P3R2, charge -5; SMILES *C(=O)OC[C@H](COP(=O)([O-])O[C@@H]1[C@H](O)[C@H](O)[C@@H](OP(=O)([O-])[O-])[C@H](OP(=O)([O-])[O-])[C@H]1O)OC(*)=O
- cholesterol (outside): CHEBI:16113; formula C27H46O, charge 0; SMILES CC(C)CCC[C@@H](C)[C@H]1CC[C@H]2[C@@H]3CC=C4C[C@@H](O)CC[C@]4(C)[C@H]3CC[C@]12C
Reaction SMILES (left to right): *C(=O)OC[C@]([H])(COP(=O)([O-])O[C@@H]1[C@H](O)[C@H](O)[C@@H](OP(=O)([O-])[O-])[C@H](OP(=O)([O-])[O-])[C@H]1O)OC(*)=O.[H][C@@]12C/C=C3/C[C@@H](O)CC[C@]3(C)[C@@]1([H])CC[C@@]1(C)[C@@]2([H])CC[C@]1([H])[C@H](C)CCCC(C)C>>*C(=O)OC[C@]([H])(COP(=O)([O-])O[C@@H]1[C@H](O)[C@H](O)[C@@H](OP(=O)([O-])[O-])[C@H](OP(=O)([O-])[O-])[C@H]1O)OC(*)=O.[H][C@@]12C/C=C3/C[C@@H](O)CC[C@]3(C)[C@@]1([H])CC[C@@]1(C)[C@@]2([H])CC[C@]1([H])[C@H](C)CCCC(C)C
Status: approved, transport across a membrane, chemically balanced.
Comment: ORP2 exchanges cholesterol and PI(4,5)P2 at the plasma membrane in a non-vesicular way.
General form of 1 reaction(s):
- 1-octadecanoyl-2-(5Z,8Z,11Z,14Z)-eicosatetraenoyl-sn-glycero-3-phospho-1D-myo-inositol 4,5-bisphosphate(out) + cholesterol(in) = 1-octadecanoyl-2-(5Z,8Z,11Z,14Z)-eicosatetraenoyl-sn-glycero-3-phospho-1D-myo-inositol 4,5-bisphosphate(in) + cholesterol(out) (RHEA:84883)

Enzymes curated in Swiss-Prot (4 proteins, 2 organisms):
- Homo sapiens (Human): OSBP2, Oxysterol-binding protein 2 (Q969R2; experimental; PMID:30581148, PMID:32914503); OSBPL2, Oxysterol-binding protein-related protein 2 (Q9H1P3; experimental; PMID:30581148, PMID:32914503, PMID:34124795)
- Mus musculus (Mouse): Osbp2, Oxysterol-binding protein 2 (Q5QNQ6; by similarity); Osbpl2, Oxysterol-binding protein-related protein 2 (Q8BX94; by similarity)

Literature: PMID:30581148, PMID:32914503
